Caption: Xylan and agarose metabolic pathways in strain PR1 proposed on the genome-wide analysis. Yellow color marked pathway is the pentose phosphate pathway; the number in parenthesis is the gene copy found in the genome; GalK: galactokinase (EC 2.7.1.6); GalE: UDP-glucose 4-epimerase (EC 5.1.3.2); GalT: UDP-glucose-hexose-1-phosphate uridylyltransferase (EC 2.7.7.12); GalU: UTP-glucose-1-phosphate uridylyltransferase (EC 2.7.7.9); PGM: phosphoglucomutase (EC 5.4.2.2); XI: xylose isomerase (EC 5.3.1.5); XK: xylulokinase (EC 2.7.1.17); AI: arabinose isomerase (EC 5.3.1.4); RK: ribulokinase (EC 2.7.1.16); RI: ribose 5-phosphate isomerase (EC 5.3.1.6); RPE: ribulose-phosphate 3-epimerase (EC 5.1.3.1); TKL: transketolase (EC 2.2.1.1); TAL: transaldolase (EC 2.2.1.2).
Paper: Comparative Phenotype and Genome Analysis of Cellvibrio sp. PR1, a Xylanolytic and Agarolytic Bacterium from the Pearl River. Zhangzhang Xie, et al. Biomed Res Int. 2017;2017:6304248. PMC5536142, F4
Pathway figure: Xylan and agarose metabolic pathways in strain PR1 proposed on the genome-wide analysis
